Caffeine (cpd04654) in ModelSEED biochemistry

formula C8H10N4O2, charge 0, mass 194.0; SMILES Cn1c(=O)c2c(ncn2C)n(C)c1=O; InChIKey RYYVLZVUVIJVGH-UHFFFAOYSA-N

Synonyms: 1,3,7-Trimethylxanthine; 1,3,7-trimethyl-2,6-dioxopurine; 1,3,7-trimethyl-3,7-dihydro-1H-purine-2,6-dione; 1,3,7-trimethylpurine-2,6-dione; 1,3,7-trimethylxanthine; 1-methyltheobromine; 3,7-Dihydro-1,3,7-trimethyl-1H-purin-2,6-dion; 7-methyltheophylline

KEGG C07481; MetaCyc 1-3-7-TRIMETHYLXANTHINE; ChEBI 27732

Formed in:
- S-Adenosyl-L-methionine + Theobromine <=> S-Adenosyl-homocysteine + H+ + Caffeine (rxn07710, EC 2.1.1.160)
- S-Adenosyl-L-methionine + Paraxanthine <=> S-Adenosyl-homocysteine + H+ + Caffeine (rxn07711, EC 2.1.1.160)
- H+ [outside] + Caffeine [outside] <=> H+ [inside] + Caffeine [inside] (rxn27357)
Consumed in:
- NADPH + O2 + H+ + Caffeine => H2O + NADP + Formaldehyde + Paraxanthine (rxn07729, EC 1.13.12.-, 1.14.13.179)
- NADH + O2 + H+ + Caffeine => H2O + NAD + Formaldehyde + Paraxanthine (rxn07744, EC 1.13.12.-)
- NADH + O2 + H+ + Caffeine => H2O + NAD + Formaldehyde + Theobromine (rxn07745, EC 1.13.12.-, 1.14.13.178)
- NADPH + O2 + H+ + Caffeine => H2O + NADP + Formaldehyde + Theobromine (rxn07746, EC 1.13.12.-)
- NADH + O2 + H+ + Caffeine => H2O + NAD + Formaldehyde + Theophylline (rxn07761, EC 1.13.12.-)
- NADPH + O2 + H+ + Caffeine => H2O + NADP + Formaldehyde + Theophylline (rxn07762, EC 1.13.12.-)
- O2 + 2 H+ + Caffeine => H2O + 1,3,7-Trimethyluric acid (rxn07770, EC 1.17.5.-, 1.17.5.2)
- H2O + O2 + Caffeine => H2O2 + 1,3,7-Trimethyluric acid (rxn21902)
- H2O + Caffeine + Ubiquinones <=> 1,3,7-Trimethyluric acid + Ubiquinols (rxn21903, EC 1.17.5.2)
- H+ + Caffeine + Demethylated-methyl-acceptors <=> Theophylline + Methylated-methyl-acceptors (rxn21923)
- Caffeine => 1,3,7-Trimethyluric acid (rxn21930)
- H2O + Caffeine + Ubiquinone-8 => 1,3,7-Trimethyluric acid + Ubiquinol-8 (rxn37082, EC 1.17.5.2)
- H2O + Ubiquinone-9 + Caffeine => 1,3,7-Trimethyluric acid + ubiquinol(9) (rxn37083, EC 1.17.5.2)
- H2O + Caffeine + Ubidecarenone => 1,3,7-Trimethyluric acid + ubiquinol(10) (rxn37084, EC 1.17.5.2)
- H2O + Caffeine + Q <=> QH2 + 1,3,7-Trimethyluric acid (rxn39881)
- O2 + H+ + Caffeine + NADH-P-OR-NOP <=> H2O + Formaldehyde + Paraxanthine + NAD-P-OR-NOP (rxn40540, EC 1.14.13.179)
- O2 + Caffeine + Reduced flavin <=> H2O + Formaldehyde + H+ + Paraxanthine + Flavin (rxn45808)
- O2 + H+ + Caffeine + NADH-P-OR-NOP <=> H2O + Formaldehyde + Theobromine + NAD-P-OR-NOP (rxn46029)
- H2O + Caffeine + Ubiquinone-0 => 1,3,7-Trimethyluric acid + 2,3-dimethoxy-5-methyl-1,4-benzoquinol (rxn49807)
- H2O + Caffeine + a ubiquinone <=> 1,3,7-Trimethyluric acid + a ubiquinol (rxn52411)
- O2 + H+ + Caffeine + NADH-P-OR-NOP <=> H2O + Formaldehyde + Theophylline + NAD-P-OR-NOP (rxn59390)